Published model iCB925: Propanoate metabolism
Organism: an organism that the file does not name
1 reaction and 2 genes.
The model file names no subsystems; reactions are grouped by the subsystem or pathway that their identifiers have in BiGG, VMH, KEGG or MetaCyc, so a group may be only a fragment of its pathway.

- 2hb + nad <-> 2obut + h + nadh in the cytoplasm. 2 HydroxybutyrateNAD oxidoreductase (EC 1.1.1.27), encoded by Cbei_2789 or Cbei_4903.